# Streptomycin biosynthesis (ec00521)

Organism: Escherichia coli K-12 MG1655
Source: ECMDB

## Reactions of these enzymes among the pathway's metabolites
1. Glucose 1-phosphate <=> Glucose 6-phosphate (R00959; PMID 21988831); enzyme: Phosphoglucomutase (pgm)

## Proteins
Glucokinase (glk, b2388, P0A6V8); Glucose-1-phosphate thymidylyltransferase 1 (rmlA1, b2039, P37744); Glucose-1-phosphate thymidylyltransferase 2 (rmlA2, b3789, P61887); Inositol-1-monophosphatase (suhB, b2533, P0ADG4); Phosphoglucomutase (pgm, b0688, P36938); dTDP-4-dehydrorhamnose 3,5-epimerase (rfbC, b2038, P37745); dTDP-4-dehydrorhamnose reductase (rfbD, b2040, P37760); dTDP-glucose 4,6-dehydratase 1 (rfbB, b2041, P37759); dTDP-glucose 4,6-dehydratase 2 (rffG, b3788, P27830)

## Metabolites
4,6-Dideoxy-4-oxo-dTDP-D-glucose; ADP; Adenosine triphosphate; D-Glucose; Deoxythymidine diphosphate-L-rhamnose; Glucose 1-phosphate; Glucose 6-phosphate; Hydrogen ion; Inositol; Myoinositol; NADP; NADPH; Phosphate; Pyrophosphate; Thymidine 5'-triphosphate; Water; dTDP-4-Dehydro-6-deoxy-L-mannose; dTDP-D-Glucose